Regulon: MetR regulon
Organism: Oceanicola batsensis HTCC2597
Source: RegPrecise 3
Regulator type: Transcription factor
Regulation mode: repressor (activator)
Size: 2 genes in 2 operons
Method: comparative genomics reconstruction; positions are relative to the first gene's start codon
Biological process: Methionine biosynthesis
Effector: Homocysteine
Regulator family: LysR
Regulator locus tag: OB2597_00770
Regulog: MetR - Rhodobacterales

Regulated operons:
- metF. Site: ATGAGCTTGTCTCAC at -57 (score 4.7). Genes: metF (OB2597_00765): 5,10-methylenetetrahydrofolate reductase (EC 1.5.1.20).
- metR. Site: GTGAGACAAGCTCAT at -49 (score 4.7). Genes: metR (OB2597_00770): Homocysteine-responsive transcriptional regulator of methionine metabolism, LysR family.
